Pathway figure: PTEN opposes the PI3K pathway and downstream oncogenic signalling to AKT
Paper: Recent advances in PTEN signalling axes in cancer. Jonathan Tak-Sum Chow, et al. Fac Rev. 2020;9:31. PMC7886076, F2

Caption: By dephosphorylating PIP3, PTEN prevents the activation of AKT via PDK1 and thus protects against tumorigenesis. mTORC2, mammalian target of rapamycin complex 2; PDK1, phosphoinositide-dependent protein kinase 1; PI3K, phosphoinositide 3-kinase; PIP3, phosphatidylinositol-(3,4,5)-triphosphate; PTEN, phosphatase and tensin homologue deleted on chromosome 10.
